Compound: Ethylene sulfide
KEGG compound C19419
Also called: Thiirane

[Properties]
* Formula: C2H4S
* Exact mass: 60.0034
* Mol weight: 60.12

[Cross-references]
* CAS: 420-12-2
* PubChem: 124490091
* ChEBI: 30977
